Nitrate Reduction

ModelSEED biochemistry holds 41 reactions in this class.

Broader classes: Nitrogen Compound Metabolism; Inorganic Nutrient Metabolism; Degradation/Utilization/Assimilation

Pathways whose reactions all fall in this class (13):
- L-glutamate biosynthesis III (1 reactions)
- L-glutamine biosynthesis I (1 reactions)
- nitrate reduction I (denitrification) (10 reactions)
- nitrate reduction II (assimilatory) (3 reactions)
- nitrate reduction III (dissimilatory) (2 reactions)
- nitrate reduction IV (dissimilatory) (3 reactions)
- nitrate reduction IX (dissimilatory) (2 reactions)
- nitrate reduction V (assimilatory) (6 reactions)
- nitrate reduction VI (assimilatory) (4 reactions)
- nitrate reduction VII (denitrification) (10 reactions)
- nitrate reduction VIII (dissimilatory) (3 reactions)
- nitrate reduction VIIIb (dissimilatory) (5 reactions)
- nitrate reduction X (dissimilatory, periplasmic) (10 reactions)